MNXR143506: N(pi)-methyl-L-histidine:beta-alanine ligase (ADP-forming)

Reaction: beta-alanine (MNXM144) + ATP (MNXM3) + N(pros)-methyl-L-histidine (MNXM739680) = H(+) (MNXM1) + anserine (MNXM2639) + ADP (MNXM40333) + phosphate (MNXM9)
Mass and charge balanced.
Compounds:
- beta-alanine (MNXM144; chebi:57966), C3H7NO2, charge 0, SMILES [NH3+]CCC(=O)[O-]
- ATP (MNXM3; chebi:30616), C10H12N5O13P3, charge -4, SMILES NC1=NC=NC2=C1N=CN2[C@@H]1O[C@H](COP(=O)([O-])OP(=O)([O-])OP(=O)([O-])[O-])[C@@H](O)[C@H]1O
- N(pros)-methyl-L-histidine (MNXM739680; chebi:143076), C7H11N3O2, charge 0, SMILES CN1C=NC=C1C[C@H]([NH3+])C(=O)[O-]
- H(+) (MNXM1; mnx:PROTON), H, charge 1, SMILES [H+]
- anserine (MNXM2639; chebi:58445), C10H16N4O3, charge 0, SMILES CN1C=NC=C1C[C@H](NC(=O)CC[NH3+])C(=O)[O-]
- ADP (MNXM40333; chebi:456216), C10H12N5O10P2, charge -3, SMILES NC1=NC=NC2=C1N=CN2[C@@H]1O[C@H](COP(=O)([O-])OP(=O)([O-])[O-])[C@@H](O)[C@H]1O
- phosphate (MNXM9; chebi:43474), HO4P, charge -2, SMILES [H]OP(=O)([O-])[O-]
EC numbers: 6.3.2.11 (carnosine synthase)

The same reaction in each source database:
- KEGG R03286 (N(pi)-methyl-L-histidine:beta-alanine ligase (ADP-forming)): ATP + N(pi)-Methyl-L-histidine + beta-Alanine <=> ADP + Orthophosphate + beta-Alanyl-N(pi)-methyl-L-histidine
- ModelSEED rxn39388 (N(pi)-methyl-L-histidine:beta-alanine ligase (ADP-forming)): ATP + beta-Alanine + 1-Methylhistidine = ADP + Phosphate + H+ + Anserine
